EC 6.3.2.26: N-(5-amino-5-carboxypentanoyl)-L-cysteinyl-D-valine synthase

Other names: ACV synthetase; L-alpha-aminoadipyl-cysteinyl-valine synthetase; L-delta-(alpha-aminoadipoyl)-L-cysteinyl-D-valine synthetase
Class: Ligases (EC 6.-.-.-) > Forming carbon-nitrogen bonds (EC 6.3.-.-) > Acid--amino-acid ligases (peptide synthases) (EC 6.3.2.-)
Reaction catalysed:
- L-2-aminoadipate + L-valine + L-cysteine + 3 ATP + H2O = N-[(5S)-5-amino-5-carboxypentanoyl]-L-cysteinyl-D-valine + 3 AMP + 3 diphosphate + 3 H(+)
Rhea reactions: L-2-aminoadipate + L-valine + L-cysteine + 3 ATP + H2O = N-[(5S)-5-amino-5-carboxypentanoyl]-L-cysteinyl-D-valine + 3 AMP + 3 diphosphate + 3 H(+) (RHEA:23196)
Comments:
- The enzyme contains 4'-phosphopantetheine, which may be involved in the mechanism of the reaction.
- Forms part of the penicillin biosynthesis pathway.
Cofactors recorded on its proteins: pantetheine 4'-phosphate (6), Mg(2+) (4)
Pathways recorded on its proteins:
- Antibiotic biosynthesis; penicillin G biosynthesis; penicillin G from L-alpha-aminoadipate and L-cysteine and L-valine (6)

Swiss-Prot proteins (6 in 6 organisms):
- Amycolatopsis lactamdurans (Nocardia lactamdurans): pcbAB (P27743)
- Aspergillus nidulans (strain FGSC A4 / ATCC 38163 / CBS 112.46 / NRRL 194 / M139) (Emericella nidulans): acvA (P27742)
- Hapsidospora chrysogena (Acremonium chrysogenum): PCBAB (P25464)
- Penicillium chrysogenum (Penicillium notatum): acvA (P19787)
- Penicillium rubens (strain ATCC 28089 / DSM 1075 / NRRL 1951 / Wisconsin 54-1255) (Penicillium chrysogenum): acvA (B6HLU1)
- Streptomyces clavuligerus: pcbAB (Q01757)
